Butanoate metabolism in Pseudomonas aeruginosa PAO1
Subsystem of Published model iMO1056, a genome-scale metabolic model of Pseudomonas aeruginosa PAO1. It holds 1 reaction and 1 gene.
The model file names no subsystems; reactions are grouped by the subsystem or pathway that their identifiers have in BiGG, VMH, KEGG or MetaCyc, so a group may be only a fragment of its pathway.

1. carbonate dehydratase (HCO3 equilibration reaction), EC 4.2.1.1
   CO2 + H2O <=> H+ + Bicarbonate  (cytosol)
   Genes: cynT [PA2053]